Relations of Homo sapiens SMG1P7 in Comparative Toxicogenomics Database, through Pathway Commons

SMG1P7 is affected by Lactic Acid [PMID 30851411]; N,N-diethyl-m-toluamide [PMID 28991164]; acrylamide [PMID 32763439]; cisplatin [PMID 27392435, 27594783]; doxorubicin [PMID 29803840]; fipronil [PMID 28991164].